Reaction: uridine(13) in tRNA = pseudouridine(13) in tRNA
Not balanced or not checked.

The same reaction in each source database:
- Rhea: uridine(13) in tRNA = pseudouridine(13) in tRNA

Names: tRNA pseudouridine(13) synthase
EC numbers: 5.4.99.27 (tRNA pseudouridine(13) synthase)
Source identifiers: Rhea 42540
MetaNetX MNXR168181
